Organism: Homo sapiens
Source: CORUM
Cell line: PS120/NHE3V/E3KARP fibroblast cells stably transfected with ACTN4
Purification: anti bait coimmunoprecipitation; confocal microscopy
Reference: PMID 11948184

Subunits (3):
- ACTN4 (actinin alpha 4): Alpha-actinin-4
- NHERF2 (NHERF family PDZ scaffold protein 2): Na(+)/H(+) exchange regulatory cofactor NHE-RF2
- SLC9A3 (solute carrier family 9 member A3): Sodium/hydrogen exchanger 3

Complex: ACTN4-NHERF2-SLC9A3 complex
E3KARP (NHERF2) is specifically involved in the inhibition of NHE3 activity by elevation of Ca(2+) through an interaction with ACTN4. Elevation of Ca(2+) induces NHE3 oligomerization and endocytosis of NHE3 with formation of a protein complex containing NHE3, E3KARP (NHERF2), and ACTN4.
Synonyms: NHE3-E3KARP-alpha-actinin-4 complex; NHE3-NHERF2-ACTN4, Ca(2+) induced
Functions: regulation of sodium ion transport; regulation of pH
Disease: Inhibition of Na(+)/H(+) exchange induced by elevation of Ca(2+) is involved in normal intestinal physiology and in the pathophysiology of diarrheal disease (PMID: 2873653).
